Regulated operon: yfkJIH
Species: Bacillus subtilis 168
Database: DBTBS 4.1

Genes
Genes Synonyms Direction Genome position Function COG ID
yfkJ
+ 862004..862474 COG0394T
yfkI
+ 862492..862812

 
yfkH
+ 862836..863663 COG1295S

Operon evidence: Northern blotting
Reference: BSORF

Promoters

Binding factor Regulation Location Absolute position Binding seq.(cis-element) Experimental evidence
SigA Promoter -44:+8 861909..861960 GACATCAGTTGAAAAGAAAATGAACATCCTACTAAGATATTCATGAAGGTTT Price CW, et al. (2001): RACE-PCR
SigB Promoter -44:+9 861948..862000 TTCATGAAGGTTTCTTTTTAGAGAAATAGGGGCAAAGAATAGGGAGGTTGCAC Price CW, et al. (2001): RACE-PCR DB

Terminator

Terminator sequence Absolute position Position from stop codon Free energy [kcal/mol] Downstream of
TAAAAGCCTCCTGACATGATGTCGGGAGGCTTTTTGATTAAGAAG
     >>>>>>>>>>>   <<<<<<<<<<<
863830..863854
167..191
-22.1
yfkH
